Organism: Bacillus subtilis 168
Source: SubtiWiki

Genes in order:
1. yukE (BSU_31910): LXG domain toxin delivery factor
2. yukD (BSU_31900): ubiquitin-like protein, part of the type VII protein secretion system, putative bacteriocin
3. yukC
4. yukB (BSU_31875): membrane FtsK/SpoIIIE-like ATPase, central channel component of the type VII protein secretion system
5. yueB (BSU_31860): part of the type VII protein secretion system, receptor for phage SPPI
6. yueC (BSU_31850): part of the type VII protein secretion system
7. yueD (BSU_31840): unknown

Activated by: degU
Sigma factor: sigA

Operon: yukE to yueD operon
